Proteins that act on one lipid class (a kind of Ceramide), from SwissLipids.
SMILES: CC(C)CCCCCCCCC\C=C\[C@@H](O)[C@H](CO)NC([*])=O

Proteins acting on it or on its members in Caenorhabditis elegans: asm-1 (Sphingomyelin phosphodiesterase 1), asm-2 (Sphingomyelin phosphodiesterase 2), cgt-1 (Ceramide glucosyltransferase 1), cgt-2 (Ceramide glucosyltransferase 2), cgt-3 (Ceramide glucosyltransferase 3), sms-2 (Phosphatidylcholine:ceramide cholinephosphotransferase 2), sms-1 (Phosphatidylcholine:ceramide cholinephosphotransferase 1)

The entry described above is Ceramide (iso-d17:1(4E)).